pralidoxime
Macaca mulatta, Comparative Toxicogenomics Database, MeSH C028797

Interactions in context:
- pralidoxime inhibits the reaction [cyclohexyl methylphosphonofluoridate results in decreased activity of ACHE protein] (PMID 20096273)
- pralidoxime inhibits the reaction [Paraoxon results in decreased activity of ACHE protein] (PMID 20971170)
- pralidoxime inhibits the reaction [Sarin results in decreased activity of ACHE protein] (PMID 20096273)
- pralidoxime inhibits the reaction [S-(N,N-diethylaminoethyl) isobutyl methylphosphothiolate results in decreased activity of ACHE protein] (PMID 20096273)
- pralidoxime inhibits the reaction [tabun results in decreased activity of ACHE protein] (PMID 20096273)
- pralidoxime inhibits the reaction [VX-agent results in decreased activity of ACHE protein] (PMID 20096273)
